Organism: Mesorhizobium japonicum (strain LMG 29417 / CECT 9101 / MAFF 303099) (Mesorhizobium loti (strain MAFF 303099))

Sub-pathway: D-alanine from L-alanine
Step 1 of 1: Alanine racemase, biosynthetic, gene alr (mll6211), UniProt Q98A05, EC 5.1.1.1
  L-alanine = D-alanine [RHEA:20249]
  Cofactors: pyridoxal 5'-phosphate
Step 1 of 1: Alanine racemase 3, gene alr3 (mlr9371), UniProt Q981H7, EC 5.1.1.1
  L-alanine = D-alanine [RHEA:20249]
  Cofactors: pyridoxal 5'-phosphate
  Evidence for the pathway: by sequence model

Pathway: D-alanine biosynthesis (amino-acid biosynthesis) in Mesorhizobium japonicum (strain LMG 29417 / CECT 9101 / MAFF 303099) (Mesorhizobium loti (strain MAFF 303099)).
